Regulon: Lysine regulon
Species: Bacillus amyloliquefaciens FZB42
Database: RegPrecise 3
Biological process: Lysine biosynthesis
Effector: Lysine
Regulator family: RF00168
Regulog: Lysine - Bacillales
Regulator type: RNA regulatory element
Size: 2 genes in 2 operons
Method: comparative genomics reconstruction; positions are relative to the first gene's start codon

Regulated operons:
- yvsH. Element: TCGGTGAGGTAGAGG... at -292 (score 107.6). Genes: yvsH (RBAM_030450): Putative lysine permease.
- lysC. Element: TGGTGAAGATAGAGG... at -306 (score 138.9). Genes: lysC (RBAM_025540): Aspartokinase (EC 2.7.2.4).
